# 4,4'-Diapophytofluene
KEGG compound C19840

Properties:
Formula: C30H46
Exact mass: 406.3600
Mol weight: 406.68

Reactions:
4,4'-Diapophytoene + FAD <=> 4,4'-Diapophytofluene + FADH2 (R09719, EC 1.3.8.2)
4,4'-Diapophytofluene + FAD <=> 4,4'-Diapo-zeta-carotene + FADH2 (R09744, EC 1.3.8.2)

Classification:
Lipids > PR  Prenol lipids > PR01 Isoprenoids > PR0106 C30 isoprenoids (triterpenes) > PR010601 Acyclic triterpenoids

Cross-references:
PubChem: 135626307
LIPIDMAPS: LMPR01070141
KNApSAcK: C00023137
